Pathway figure: Dropwort extract exerts broad anticancer effects on MPM cells affecting cell proliferation, viability, migration, metabolism and in vivo tumor growth of MPM cell lines
Paper: Dropwort-induced metabolic reprogramming restrains YAP/TAZ/TEAD oncogenic axis in mesothelioma. Claudio Pulito, et al. J Exp Clin Cancer Res. 2019;38:349. PMC6689183, Fig. 8
Automatic matches of the figure's words to Homo sapiens gene names (unchecked): NUAK2, NUAK1, CTNNB1, MTOR, MCM7, CDH1, ANKRD1, TEAD1, TEAD2, TEAD4, TEAD3

Caption: Dropwort extract exerts broad anticancer effects on MPM cells affecting cell proliferation, viability, migration, metabolism and in vivo tumor growth of MPM cell lines. This occurs by impairing simultaneously several pathways commonly deregulated in human cancers. In particular the PI3K/PTEN/AKT/mTOR signaling and the LKB1/AMPK axis indicated with blue arrows and green arrows, respectively. This perturbation leads to the Hippo pathway inhibition through the ubiquitin-mediated degradation of its oncogenic transducers, YAP and TAZ. Green and red arrows indicate activation and inhibition, respectively
